Escherichia coli str. B substr. BL21(DE3) (BioModels MODEL2408040002): Carbon fixation pathways in prokaryotes
Organism: Escherichia coli
21 reactions and 31 genes.
The model assigns no subsystems; reactions are grouped by the KEGG pathway of their KEGG reaction, so a group may be only a fragment of its pathway.

reaction | equation | compartment | EC | gene rule | PMID
ACS: Acetyl-CoA synthetase | Acetate + ATP + Coenzyme A -> Acetyl-CoA + AMP + Diphosphate | cytosol | 6.2.1.1 | acs | -
PTAr: Phosphotransacetylase | Acetyl-CoA + Phosphate <-> Acetyl phosphate + Coenzyme A | cytosol | 2.3.1.8 | pta or eutD | -
ACKr: Acetate kinase | Acetate + ATP <-> Acetyl phosphate + ADP | cytosol | 2.7.2.1, 2.7.2.15 | purT or ackA or tdcD | -
ACCOAC: Acetyl-CoA carboxylase | Acetyl-CoA + ATP + Bicarbonate -> ADP + H+ + Malonyl CoA + Phosphate | cytosol | 6.4.1.2 | accC and accD and accB and accA | -
ACACT1r: Acetyl-CoA C-acetyltransferase | 2 Acetyl-CoA <-> Acetoacetyl-CoA + Coenzyme A | cytosol | 2.3.1.9 | fadI or atoB or fadA | -
HACD1: 3-hydroxyacyl-CoA dehydrogenase (acetoacetyl-CoA) | Acetoacetyl-CoA + H+ + Nicotinamide adenine dinucleotide - reduced <-> (S)-3-Hydroxybutanoyl-CoA + Nicotinamide adenine dinucleotide | cytosol | 1.1.1.35 | fadB or fadJ | -
ECOAH1: 3-hydroxyacyl-CoA dehydratase (3-hydroxybutanoyl-CoA) | (S)-3-Hydroxybutanoyl-CoA <-> Crotonoyl-CoA + H2O | cytosol | 4.2.1.150, 4.2.1.17, 4.2.1.55 | fadJ or fadB | -
PPS: Phosphoenolpyruvate synthase | ATP + H2O + Pyruvate -> AMP + 2 H+ + Phosphoenolpyruvate + Phosphate | cytosol | 2.7.9.2 | ppsA | -
PPC: Phosphoenolpyruvate carboxylase | CO2 + H2O + Phosphoenolpyruvate -> H+ + Oxaloacetate + Phosphate | cytosol | 4.1.1.31 | ppc | -
MDH: Malate dehydrogenase | L-Malate + Nicotinamide adenine dinucleotide <-> H+ + Nicotinamide adenine dinucleotide - reduced + Oxaloacetate | cytosol | 1.1.1.299, 1.1.1.37 | mdh | -
FUM: Fumarase | Fumarate + H2O <-> L-Malate | cytosol | 4.2.1.2 | fumB or fumA or fumC | -
FTHFLi: Formate-tetrahydrofolate ligase | ATP + Formate + 5,6,7,8-Tetrahydrofolate -> 10-Formyltetrahydrofolate + ADP + Phosphate | cytosol | 6.3.4.3 | - | -
MTHFC: Methenyltetrahydrofolate cyclohydrolase | H2O + 5,10-Methenyltetrahydrofolate <-> 10-Formyltetrahydrofolate + H+ | cytosol | 3.5.4.9 | folD | -
MTHFR2: 5,10-methylenetetrahydrofolate reductase (NADH) | 2 H+ + 5,10-Methylenetetrahydrofolate + Nicotinamide adenine dinucleotide - reduced -> 5-Methyltetrahydrofolate + Nicotinamide adenine dinucleotide | cytosol | 1.5.1.20 | metF | -
MTHFD: Methylenetetrahydrofolate dehydrogenase (NADP) | 5,10-Methylenetetrahydrofolate + Nicotinamide adenine dinucleotide phosphate <-> 5,10-Methenyltetrahydrofolate + Nicotinamide adenine dinucleotide phosphate - reduced | cytosol | 1.5.1.5 | folD | -
SUCOAS: Succinyl-CoA synthetase (ADP-forming) | ATP + Coenzyme A + Succinate <-> ADP + Phosphate + Succinyl-CoA | cytosol | 6.2.1.5 | sucD and sucC | -
ACONTa: Aconitase (half-reaction A, Citrate hydro-lyase) | Citrate <-> Cis-Aconitate + H2O | cytosol | 4.2.1.3 | acnB or acnA | -
ACONTb: Aconitase (half-reaction B, Isocitrate hydro-lyase) | Cis-Aconitate + H2O <-> Isocitrate | cytosol | 4.2.1.3 | acnB or acnA | -
ICDHyr: Isocitrate dehydrogenase (NADP) | Isocitrate + Nicotinamide adenine dinucleotide phosphate <-> 2-Oxoglutarate + CO2 + Nicotinamide adenine dinucleotide phosphate - reduced | cytosol | 1.1.1.42 | icd | -
MSAR: Malonic semialdehyde reductase | H+ + Malonate semialdehyde + Nicotinamide adenine dinucleotide phosphate - reduced -> 3-Hydroxypropanoate + Nicotinamide adenine dinucleotide phosphate | cytosol | 1.1.1.-, 1.1.1.298 | rutE or ydfG | -
PCNO: Propanoyl-CoA:NADP+ 2-oxidoreductase | Nicotinamide adenine dinucleotide phosphate + Propanoyl-CoA <-> H+ + Nicotinamide adenine dinucleotide phosphate - reduced + Propenoyl-CoA | cytosol | 1.3.1.-, 1.3.1.84 | yhdH | -

Genes: icd, acs, ppsA, pta, eutD, purT, ackA, tdcD, mdh, fumB, fumA, fumC, accC, accD, accB, accA, fadJ, fadB, ppc, metF, folD, fadI, atoB, fadA, sucD, sucC, acnB, acnA, rutE, ydfG, yhdH